An illustration of how EVO exerts anticancer activity in osteosarcoma cells through the suppressing Wnt/Beta-catenin signaling pathway
Evodiamine Exerts Anticancer Effects Against 143B and MG63 Cells Through the Wnt/β-Catenin Signaling Pathway. Shengdong Yang, et al. Cancer Manag Res. 2020;12:2875-2888. PMC7196244, Figure 6

An illustration of how EVO exerts anticancer activity in osteosarcoma cells through the suppressing Wnt/β-catenin signaling pathway.

Text mining of the figure suggests these Homo sapiens genes: CDH1, GSK3B, CTNNB1, CDH2, APC, BCL2, AXIN1, AXIN2, CCND1, MYC
